Vedaprofen (JAN/USAN/INN)
KEGG drug D01874

Properties:
  Formula: C19H22O2
  Exact mass: 282.1620
  Mol weight: 282.38

Efficacy:
  Anti-inflammatory (veterinary)

Class:
  Anti-inflammatory
  DG01504  Nonsteroidal anti-inflammatory drug (NSAID)
  DG01908  Anti-inflammatory drug, propionic acid derivative

Classification:
  Drug groups > Anti-inflammatory > DG01504  Nonsteroidal anti-inflammatory drug (NSAID) > DG01908  Anti-inflammatory drug, propionic acid derivative

Cross-references:
  CAS: 71109-09-6
  PubChem: 7848936
  ChEBI: 32292
  LigandBox: D01874
  NIKKAJI: J308.714J
